Vitamin B12 transport periplasmic protein BtuE (btuE, b1710, UniProt P06610)

Organism: Escherichia coli K-12 MG1655
EC: 1.11.1.24, 1.11.1.9
Location: Periplasm (Probable)
General function: Involved in glutathione peroxidase activity
Specific function: Not essential for B12 transport; however, it is an auxiliary component of the transport system

Reactions:
Hydrogen peroxide + Reduced Thioredoxin => 2 Water + Oxidized Thioredoxin

Metabolites:
5(S)-Hydroperoxyeicosatetraenoic acid; Glutathione; Glutathione disulfide; Hydrogen peroxide; Water

Gene Ontology:
Function: antioxidant activity; glutathione peroxidase activity; peroxidase activity
Process: metabolic process; oxidation reduction; response to oxidative stress; response to stimulus; response to stress

References:
PMID 9097039, PMID 9278503, PMID 3528129, PMID 16738553